RASAL1: pathway-derived functional interactions
Reactome functional interaction network. Organism: Homo sapiens.

- RASAL1 is functionally linked, without direction, to [same complex, shared input] HRAS, KRAS, NRAS.